Relations between molecules in a Homo sapiens pathway from Biofactoid.
The pairs below are inferred automatically from reactions and complexes. Any citations are for those, not for the pair itself.

- CPSF1 interacts with EIF4E.

Genes (2): CPSF1, EIF4E

Pathway: Nuclear eIF4E Stimulates 3'-End Cleavage of Target RNAs.